Regulon: IscR regulon
Species: Dorea longicatena DSM 13814
Database: RegPrecise 3
Biological process: Iron-sulfur cluster biogenesis
Effector: Iron-sulfur cluster redox state
Regulator family: Rrf2
Regulator locus tag: DORLON_02444
Regulog: IscR - Clostridia-3
Regulator type: Transcription factor
Regulation mode: repressor
Size: 5 genes in 1 operons
Method: comparative genomics reconstruction; positions are relative to the first gene's start codon

Regulated operons:
Operon iscR-DORLON_02443-iscS-iscU-trmU
  Site: AAAAATCCTAGTAAAATACTGGGGATTAA at -43 (score 5.4)
  iscR (DORLON_02444): Iron-sulfur cluster assembly transcription factor IscR
  DORLON_02443: hypothetical protein
  iscS (DORLON_02442): Cysteine desulfurase (EC 2.8.1.7)
  iscU (DORLON_02441): Iron-sulfur cluster assembly scaffold protein IscU/NifU-like
  trmU (DORLON_02440): tRNA (5-methylaminomethyl-2-thiouridylate)-methyltransferase (EC 2.1.1.61)
